XCT-4F2 heteromeric amino acid transporter complex
Organism: Homo sapiens
Complex Portal accession: CPX-8190
Also called: Cystine/glutamate antiporter system xc complex; 4F2hc-XCT complex; XCT-CD98 complex
Assembly: Heterodimer

Amino acid transporter which catalyses the transmembrane electroneutral exchange of intracellular glutamate for extracellular cysteine thus playing an important role in the maintenance of the redox balance in cells by providing cysteine for glutathione biosynthesis.

Properties: Heteromeric amino acid transporters comprise a heavy subunit (SLC3 family) and a light subunit, (SLC7 family) linked by a disulfide bridge. Heavy subunits are ancillary proteins required for trafficking the holotransporter to the plasma membrane, whereas the light subunits transport amino acids and confer substrate specificity to the heterodimer. Membrane transporters must undergo at least four different structural conformations for transport to occur: the outward open extracellular side, allowing the substrate to bind to the transporter; a closed conformation still facing the extracellular side (outward occluded); a closed conformation facing towards the intracellular side (inward occluded); and, finally, a conformation open towards the intracellular side (inward open) allowing the substrate to be released into the cytosol.

Gene Ontology: transmembrane transporter complex (GO:1902495); amino acid import across plasma membrane (GO:0089718); cystine:glutamate antiporter activity (GO:0015327)

Components:
1. SLC3A2 (Amino acid transporter heavy chain SLC3A2, UniProt P08195-1), 1 copy
2. SLC7A11 (Cystine/glutamate transporter, UniProt Q9UPY5), 1 copy

Rhea reactions: RHEA:70995, RHEA:74567, RHEA:71191
PDB structures: 7P9V, 7P9U, 7CCS, 7EPZ
EMDB maps: EMD-13267, EMD-13266, EMD-30341, EMD-31251
Evidence: biological system reconstruction evidence based on inference from background scientific knowledge used in manual assertion (ECO:0005547); intact:EBI-48415172
References: PMID 11417227, PMID 36830670, PMID 34880232